CAZyme families acting on exo-polysaccharide
============================================

Family to substrate map curated by dbCAN from CAZy.

GH160: endo-beta-1,4-galactosidase (EC 3.2.1.-); acts on Nostoc commune EPS
GH116: beta-glucosidase (EC 3.2.1.21); acts on human bile acid, archaea exo-polysaccharide (EPS)
GH16: MLG endo-b-1,3-glucosidase (EC 3.2.1.-); acts on exopolysaccharides (bacteria)
CE11: UDP-3-0-acyl N-acetylglucosamine deacetylase (EC 3.5.1.108); acts on biosynthesis of lipid A
CE14: N-acetylglucosaminylphosphatidylinositol deacetylase (EC 3.5.1.89); acts on glycosylphosphatidylinositol(lipid anchor )
GH116: beta-N-acetylglucosaminidase (EC 3.2.1.52); acts on archaea exo-polysaccharide (EPS)
GH153: poly-beta-1,6-D-glucosamine hydrolase (EC 3.2.1.-); acts on deacetylated poly-beta-(1,6)-N-acetyl-glucosamine (bacterial PNAG for biofilm)
GH169: beta-1,4-D-glucuronidase (EC 3.2.1.-); acts on capsular polysaccharide (bacteria)
GH20: beta-1,6-N-acetylglucosaminidase (EC 3.2.1.-); acts on capsular polysaccharide (bacteria)
GH65: 3-O-alpha-glucopyranosyl-L-rhamnose phosphorylase (EC 2.4.1.282); acts on glucopyranosyl-alpha-1,3-rhamnose (bacteria lipopolysaccharides or capsule polysaccharides)
GH90: LPS endo-a-1,3-rhamnosidase (EC 3.2.1.-); acts on lipo- or capsular polysaccharides